Reaction catalysed:
- Cleavage of 9-Ser-|-His-10, 10-His-|-Leu-11, 14-Ala-|-Leu-15, 15-Leu-|-Tyr-16 and 16-Tyr-|-Leu-17 bonds in the insulin B chain

This is EC 3.4.24.54, mucrolysin.
Other names: mucrotoxin A; Trimeresurus metalloendopeptidase A
Class: Hydrolases (EC 3.-.-.-) > Acting on peptide bonds (peptidases) (EC 3.4.-.-) > Metalloendopeptidases (EC 3.4.24.-)
Comments:
- Hemorrhagic and fibrinogenolytic endopeptidase from the Chinese habu snake (Trimeresurus mucrosquamatus) venom.
- Belongs to peptidase family M12B.
